Aminopropionitrile
Homo sapiens, Comparative Toxicogenomics Database, MeSH D000629

Aminopropionitrile results in decreased expression of protein:
- BCL2, PCNA (PMID 24614111)

Aminopropionitrile results in decreased activity of protein:
- LOX (PMID 16023247)
- MMP14 (PMID 24014025)

Interactions in context:
- Aminopropionitrile inhibits the reaction [cupric chloride results in increased activity of LOX protein] (PMID 25044713)

Effects on cell and tissue processes:
- Aminopropionitrile inhibits the reaction [cupric chloride results in increased cell migration], in Human Umbilical Vein Endothelial Cells (PMID 25044713)
